MNXR102499: Phosphoethanolamine transferase (c-C16:1)

Reaction: 2 H(+) + alpha-Kdo-(2->4)-alpha-Kdo-(2->6)-lipid A (E. coli) + Phosphatidylethanolamine (dihexadec-9enoyl, n-C16:1) = 1,2-Diacyl-sn-glycerol (dihexadec-9-enoyl, n-C16:1) + Phosphoethanolamine KDO(2)-lipid (A)
Mass and charge balanced.
Compounds:
- H(+) (MNXM1; mnx:PROTON), H, charge 1, SMILES [H+]
- alpha-Kdo-(2->4)-alpha-Kdo-(2->6)-lipid A (E. coli) (MNXM730505; chebi:58540), C110H196N2O39P2, charge -6, SMILES CCCCCCCCCCCCCC(=O)O[C@H](CCCCCCCCCCC)CC(=O)O[C@@H]1[C@@H](NC(=O)C[C@@H](CCCCCCCCCCC)OC(=O)CCCCCCCCCCC)[C@H](OC[C@H]2O[C@H](OP(=O)([O-])[O-])[C@H](NC(=O)C[C@H](O)CCCCCCCCCCC)[C@@H](OC(=O)C[C@H](O)CCCCCCCCCCC)[C@@H]2O)O[C@H](CO[C@]2(C(=O)[O-])C[C@@H](O[C@]3(C(=O)[O-])C[C@@H](O)[C@@H](O)[C@@H]([C@H](O)CO)O3)[C@@H](O)[C@@H]([C@H](O)CO)O2)[C@H]1OP(=O)([O-])[O-]
- Phosphatidylethanolamine (dihexadec-9enoyl, n-C16:1) (MNXM739592; biggM:pe161), C37H70NO8P, charge 0, SMILES CCCCCCC=CCCCCCCCC(=O)OCC(COP(=O)([O-])OCC[NH3+])OC(=O)CCCCCCCC=CCCCCCC
- 1,2-Diacyl-sn-glycerol (dihexadec-9-enoyl, n-C16:1) (MNXM3774; biggM:12dgr161), C35H64O5, charge 0, SMILES CCCCCCC=CCCCCCCCC(=O)OCC(CO)OC(=O)CCCCCCCC=CCCCCCC
- Phosphoethanolamine KDO(2)-lipid (A) (MNXM731245; biggM:enlipa), C112H204N3O42P3, charge -4, SMILES CCCCCCCCCCCCCC(=O)OC(CCCCCCCCCCC)CC(=O)OC1C(NC(=O)CC(CCCCCCCCCCC)OC(=O)CCCCCCCCCCC)C(OCC2OC(OP(=O)([O-])O)C(NC(=O)CC(O)CCCCCCCCCCC)C(OC(=O)CC(O)CCCCCCCCCCC)C2O)OC(COC2(C(=O)[O-])CC(OC3(C(=O)[O-])CC(O)C(O)C(C(CO)OP(=O)([O-])OCC[NH3+])O3)C(O)C(C(O)CO)O2)C1OP(=O)([O-])O

The same reaction in each source database:
- BiGG PETNT161pp (Phosphoethanolamine transferase (c-C16:1)): 1,2-Diacyl-sn-glycerol (dihexadec-9-enoyl, n-C16:1) + Phosphoethanolamine KDO(2)-lipid (A) = KDO(2)-lipid (A) + Phosphatidylethanolamine (dihexadec-9enoyl, n-C16:1)
